Type: complex
Organism: Homo sapiens

Curated causal relations that act on it:
NHS (Actin remodeling regulator NHS) up-regulates the activity of [this complex] by relocalization.
  Evidence (PMID 20332100; Homo sapiens): Excessive cell spreading and lamellipod extension as a result of NHS knockdown is likely to be a result of loss of WAVE complex regulation, leading to overactive WAVE activity or a dysregulation of nascent focal adhesions in lamellipodia.WAVE and NHS protein partners Abi1 and HSPC300, and the p34 subunit of the Arp2/3 complex, consistently localized at the edges of cells treated with NHS siRNA, independent of EGF stimulation and WAVE complex activation. These data show that localization of Abi1 and HSPC300 was altered in the absence of NHS.

ABI1 (Abl interactor 1) is a component of [this complex].
  Evidence (PMID 21107423; Homo sapiens): WAVE proteins are constitutively associated with four additional proteins in cells: Sra1/Cyfip1, Nap1/Hem-2, Abi and HSPC300. The components of this ~400 kDa pentamer, termed the WAVE regulatory complex (WRC) have all been implicated in control of Arp2/3 complex-mediated actin assembly in a wide range of systems

BRK1 (Protein BRICK1) is a component of [this complex].
  Evidence (PMID 21107423; Homo sapiens): WAVE proteins are constitutively associated with four additional proteins in cells: Sra1/Cyfip1, Nap1/Hem-2, Abi and HSPC300. The components of this ~400 kDa pentamer, termed the WAVE regulatory complex (WRC) have all been implicated in control of Arp2/3 complex-mediated actin assembly in a wide range of systems

CYFIP1 (Cytoplasmic FMR1-interacting protein 1) is a component of [this complex].
  Evidence (PMID 21107423; Homo sapiens): WAVE proteins are constitutively associated with four additional proteins in cells: Sra1/Cyfip1, Nap1/Hem-2, Abi and HSPC300. The components of this ~400 kDa pentamer, termed the WAVE regulatory complex (WRC) have all been implicated in control of Arp2/3 complex-mediated actin assembly in a wide range of systems

NCKAP1 (Nck-associated protein 1) is a component of [this complex].
  Evidence (PMID 21107423; Homo sapiens): WAVE proteins are constitutively associated with four additional proteins in cells: Sra1/Cyfip1, Nap1/Hem-2, Abi and HSPC300. The components of this ~400 kDa pentamer, termed the WAVE regulatory complex (WRC) have all been implicated in control of Arp2/3 complex-mediated actin assembly in a wide range of systems

WASF1 (Actin-binding protein WASF1) is a component of [this complex].
  Evidence (PMID 21107423; Homo sapiens): WAVE proteins are constitutively associated with four additional proteins in cells: Sra1/Cyfip1, Nap1/Hem-2, Abi and HSPC300. The components of this ~400 kDa pentamer, termed the WAVE regulatory complex (WRC) have all been implicated in control of Arp2/3 complex-mediated actin assembly in a wide range of systems.

Regulated entity: WRC complex
Identifier: SIGNOR-C191
Members: CYFIP1, ABI1, BRK1, WASF1, NCKAP1